Low agonist sensitivity (CHRNA2)3:(CHRNB4)2 nAChR activated by nicotine. (Human)
GO-CAM causal activity model. Organism: Homo sapiens.
Gene products: CHRNA2, CHRNB4

Activities:
1. acetylcholine-gated monoatomic cation-selective channel activity, enabled by acetylcholine-gated channel complex (made of CHRNA2, CHRNB4) [PMID 24467848]
   cation (located in extracellular region) => cation (located in cytoplasm) [PMID 24467848]
   occurs in: synapse [PMID 24467848]
   part of: acetylcholine receptor signaling pathway [PMID 24467848]
   small-molecule activator (+): nicotine